MNXR154541: Dipeptide transport via ABC system ala-leu

Reaction: Ala-Leu [side 1] + H(+) [side 1] + ADP [side 1] + phosphate [side 1] = Ala-Leu [side 2] + ATP [side 1] + H2O [side 1]
Mass and charge balanced. Transport between compartments.
Compounds:
- Ala-Leu (MNXM1092539; biggM:ala_leu)
- H(+) (MNXM1; mnx:PROTON), H, charge 1, SMILES [H+]
- ADP (MNXM40333; chebi:456216), C10H12N5O10P2, charge -3, SMILES NC1=NC=NC2=C1N=CN2[C@@H]1O[C@H](COP(=O)([O-])OP(=O)([O-])[O-])[C@@H](O)[C@H]1O
- phosphate (MNXM9; chebi:43474), HO4P, charge -2, SMILES [H]OP(=O)([O-])[O-]
- ATP (MNXM3; chebi:30616), C10H12N5O13P3, charge -4, SMILES NC1=NC=NC2=C1N=CN2[C@@H]1O[C@H](COP(=O)([O-])OP(=O)([O-])OP(=O)([O-])[O-])[C@@H](O)[C@H]1O
- H2O (WATER; mnx:WATER), H2O, charge 0, SMILES [H]O[H]

The same reaction in each source database:
- BiGG ALALEUt (Dipeptide transport via ABC system ala-leu): ADP C10H12N5O10P2 [cytosol] + H+ [cytosol] + Phosphate [cytosol] + Ala-Leu [cytosol] = ATP C10H12N5O13P3 [cytosol] + H2O H2O [cytosol] + Ala-Leu [extracellular]
